Data on one enzyme class from the literature (BRENDA) (part 3 of 4)
Reaction: Hg + NADP+ + H+ = Hg2+ + NADPH

Expression:
- up-regulated (the enzyme is induced by Hg); Hydrogenobaculum sp. Y04AAS1, Hydrogenivirga sp. 128-5-R1-1 [Freedman 2012]
- up-regulated (transcriptional level of merA increased 157fold and 255 fold after 30 min after 60 min of incubation with 6 microM HgCl2+, respectively); Nitrosomonas europaea [Park 2008]
- up-regulated (transcriptional level of merA increased 197fold after incubation with 1 microM CdCl2+); Nitrosomonas europaea [Park 2008]
- up-regulated (transcriptional level of merA increased 30fold and 45fold after treatment with 10 microM ZnCl2+ and 30 microM ZnCl2+, respectively); Nitrosomonas europaea [Radniecki 2009a]
- up-regulated (transcriptional level of merA increased 6, 10, and 20fold after treatment with 5, 10, and 20 microM CdSO4 2+, respectively); Nitrosomonas europaea [Radniecki 2009b]

Localisation:
- cytoplasm; Escherichia coli K-12 [Schue 2008]
- soluble; Acidithiobacillus ferrooxidans [Olson 1982]

Source tissue:
- Metallosphaera sedula is isolated from Pisciarelli Solfatara in Naples, Italy. Pisciarelli Solfatara contains a variety of thermal features that range in temperature from about 30°C to nearly 100°C, and a pH range of pH 1.5 to around pH 6.0 with elevated concentrations of heavy metals, including Hg2+ at concentrations up to 0.005g/kg; Metallosphaera sedula [Artz 2015]
- growth of strain G1 at sublethal concentrations of metal salts, Cd2+, Zn2+, Co2+, and K2Cr2O7-, in presence of absence of Hg2+, overview; Lysinibacillus sphaericus [Bafana 2015]
- strain AAS1 is resistant to concentration over 0.01 mM Hg2+, transforms Hg(II) to Hg(0) during cellular growth, and possesses Hg-dependent NAD(P)H oxidation activities in crude cell extracts that are optimal at temperatures corresponding with the strains' optimal growth temperature of 55°C; Hydrogenobaculum sp. Y04AAS1 [Freedman 2012]
- strain R1-1 is resistant to concentration of over 0.01 mM Hg2+, transforms Hg(II) to Hg(0) during cellular growth, and possesses Hg-dependent NAD(P)H oxidation activities in crude cell extracts that are optimal at temperatures corresponding with the strains' optimal growth temperature of 70°C; Hydrogenivirga sp. 128-5-R1-1 [Freedman 2012]
- the low virulence strain is part of the biofilm. Optimal pH for the growth and enzyme activity of strain SP1 in presence of HgCl2 is pH 8.0-9.0, whereas optimal pH for expression of merA is pH 5.0; Pseudomonas putida [Zhang 2012]
- the organism is grown in the lower convective layer of the brine pool at Atlantis II Deep in the Red Sea, with a maximum depth of over 2000 m, the pool is characterized by acidic pH 5.3, high temperature 68°C, , salinity of 26%, low light levels, anoxia, and high concentrations of heavy metals; uncultured prokaryote [Sayed 2014]
- mycelium; Streptomyces lividans, Streptomyces espinosus [Nakahara 1985]

Variants:
- cloning and expression of catalytic core and N-terminal domain of enzyme as separate proteins. the N-terminal domain NmerA is a stable, soluble protein that binds 1 Hg2+ per domain and delivers it to the catalytic core at kinetically competent rates; Bacillus sp. (in: Bacteria) [Ledwidge 2005]
- constitutive expression of enzyme in Pseudomonas putida results in a broad spectrum mercury resistance; Serratia marcescens [Schneider 2005]
- mutations to substitute residues from the ATII-LCL MerA to their corresponding amino acids in the soil enzyme, overview; uncultured prokaryote [Sayed 2014]
- C11A (site-directed mutagenesis of NmerA residue of the metal binding site); Pseudomonas aeruginosa [Ledwidge 2010]
- C135A (site-directed mutagenesis); Shigella flexneri [Johs 2011]
- C136A/C141A (site-directed mutagenesis, the C136A/C141A catalytic core mutant. Mutation of either C136 or C141 or both results in a total loss of Hg2+ reductase activity. CRystal structure determination with bound substrates); Pseudomonas aeruginosa [Lian 2014]
- C140A (site-directed mutagenesis); Shigella flexneri [Johs 2011]
- C14A (site-directed mutagenesis); Shigella flexneri [Johs 2011]
- C14A (site-directed mutagenesis of NmerA residue of the metal binding site); Pseudomonas aeruginosa [Ledwidge 2010]
- C558A (mutation results in a total disruption of the Hg(II) detoxification pathway in vivo, compared to wild-type enzyme the mutant shows a 20fold reduction in turnover number and a 10fold increase in Km); Escherichia coli [Moore 1992]
- C559A (mutation results in a total disruption of the Hg(II) detoxification pathway in vivo, compared to wild-type enzyme less than a 2fold reduction in turnover number and an increase in Km-value of 4-5fold); Escherichia coli [Moore 1992]
- C561A (site-directed mutagenesis); Shigella flexneri [Johs 2011]
- C628A (HgX2 substrates with small ligands can rapidly access the redox-active cysteines in the absence of the C-terminal cysteines, but those with large ligands require the C-terminal cysteines for rapid access. The C-terminal cysteines play a critical role in removing the high-affinity ligands before Hg(II) reaches the redox-active cysteines); Bacillus sp. (in: Bacteria) [Engst 1999]
- C629A (HgX2 substrates with small ligands can rapidly access the redox-active cysteines in the absence of the C-terminal cysteines, but those with large ligands require the C-terminal cysteines for rapid access. The C-terminal cysteines play a critical role in removing the high-affinity ligands before Hg(II) reaches the redox-active cysteines); Bacillus sp. (in: Bacteria) [Engst 1999]
- E133G/E134G (site-directed mutagenesis, the mutant shows altered salt and metal resistance and temperature stability compared to the wild-type enzyme); uncultured prokaryote [Sayed 2014]
- E15A/E16A (site-directed mutagenesis, the mutant shows altered salt and metal resistance and temperature stability compared to the wild-type enzyme); uncultured prokaryote [Sayed 2014]
- E317V/F441Y (mutant Tn501 MerA, structure comparison with the wild-type); Metallosphaera sedula [Artz 2015]
- E515A/E516A (site-directed mutagenesis, the mutant shows altered salt and metal resistance and temperature stability compared to the wild-type enzyme); uncultured prokaryote [Sayed 2014]
- E545A/E546A (site-directed mutagenesis, the mutant shows salt and metal resistance and temperature stability similar to the wild-type enzyme); uncultured prokaryote [Sayed 2014]
- K432L/P433D/A434L/R435T (site-directed mutagenesis, the mutant shows salt and metal resistance and temperature stability similar to the wild-type enzyme); uncultured prokaryote [Sayed 2014]
- K432L/P433D/A434L/R435T/K465D/V466S/G467R/K468T/F469L/P470T (site-directed mutagenesis, the mutant shows salt and metal resistance and temperature stability similar to the wild-type enzyme); uncultured prokaryote [Sayed 2014]
- Y264F (Km-value for Hg2+ is 5fold lower compared to the Km-value of the wild-type enzyme, turn-over number is reduced by 164fold); Bacillus sp. (in: Bacteria) [Rennex 1993]
- Y264F/Y605F (Km-value for Hg2+ is 5fold lower than the Km-value of the wild-type enzyme, turnover-number is reduced by 1091fold); Bacillus sp. (in: Bacteria) [Rennex 1993]
- Y605F (Km-value for Hg2+ is 1.3fold higher compared to the Km-value of the wild-type enzyme, turnover-number is reduced by 6.3fold); Bacillus sp. (in: Bacteria) [Rennex 1993]
- Y605H (24fold decrease in turnover number and a 15fold decrease in Km-value); Escherichia coli [Rennex 1994]
- Y62F (site-directed mutagenesis of NmerA residue of the metal binding site); Pseudomonas aeruginosa [Ledwidge 2010]

Subunits:
- N-terminal domain NmerA participates in acquisition and delivery of Hg2+ to the catalytic core during thr reduction catalyzed by full-length enzyme; Bacillus sp. (in: Bacteria) [Ledwidge 2005]
- along with ageing, as well as limited proteolytic digestion, the enzyme evolves to give a dimeric molecule of 105000 Da composed of two identical subunits of 52000 Da; Yersinia enterolytica [Blaghen 1993]
- redox-active Cys residues at the active site; Klebsiella pneumoniae [Zeroual 2003]
- structure comparison of wild-type with mutant Tn501 MerA, PDB ID 1ZK7; Metallosphaera sedula [Artz 2015]
- structure comparisons of the mutant C136A/C141A (AACC) Hg2+/NADP+ complex (PDB 4K7Z) and the oxidized wild-type (CCCC) enzyme (PDB 1ZK7); Pseudomonas aeruginosa [Lian 2014]
- x * 69000, SDS-PAGE; Bacillus sp. (in: Bacteria) [Rennex 1993]
- dimer (1 * 54000 + 1 * 69000, SDS-PAGE); Azotobacter chroococcum [Ghosh 1999]
- dimer (1 * 56000 + 1 * 62000, SDS-PAGE); Pseudomonas aeruginosa [Fox 1982]
- dimer (1 * 58000 + 1 * 50400, SDS-PAGE); Pseudomonas aeruginosa [Sahlman 1984]
- dimer (2 * 56000, SDS-PAGE); Escherichia coli [Rinderle 1983]
- dimer (interdomain dynamics in MerA, overview); Pseudomonas aeruginosa [Hong 2014]
- dimer (the enzyme acts as a dimer and is composed of three domains. The active site is formed by the interaction of the central domain of a subunit with another C-terminal domain. The central domain, described as a pyridine nucleotide oxidoreductase disulfide group, is where catalysis and the transfer of two electrons from NADPH to Hg(II) via FAD, occurs. The N-terminal domain has the function of directing the Hg(II) to the active site of MerA); Pseudomonas putida, Pseudomonas entomophila, Enterobacter sp. B50C, Enterobacter sp. A25B, Pseudomonas sp. B50A, Pseudomonas sp. B50B, Pseudomonas sp. B50D [Giovanella 2016]
- dimer (x * 54000 + x * 62000, SDS-PAGE); Acidithiobacillus ferrooxidans [Booth 1984]
- homodimer (2 * 50000, SDS-PAGE); Pseudomonas aeruginosa [Ledwidge 2010]
- homodimer (2 * 60000, recombinant His-tagged enzyme, SDS-PAGE); Lysinibacillus sphaericus [Bafana 2017]
- homodimer (each monomer contributes one active site, made up of a pair of redox-active cysteines, to a catalytic core located at the dimer interface, three-dimensional structure homology modeling, overview); uncultured prokaryote [Sayed 2014]
- homodimer (interfacial active site of the MerA homodimer, structure overview); Pseudomonas aeruginosa [Lian 2014]
- homodimer (structure homology modelling, overview); Shigella flexneri [Johs 2011]
- monomer (1 * 58000, SDS-PAGE); Penicillium sp. [Tezuka 1990]
- trimer (3 * 62000); Klebsiella pneumoniae [Zeroual 2003]
- trimer (3 * 65000, SDS-PAGE); Serratia marcescens [Schneider 2005]
- trimer (3 * 70000, SDS-PAGE); Yersinia enterolytica [Blaghen 1993]
- x * 66200, recombinant His-tagged MerA, SDS-PAGE plasmid R100 [Zeyaullah 2010]

Molecular weight:
- nucleotide sequence of the gene encoding mercuric reductase; Acidithiobacillus ferrooxidans [Inoue 1989]
- the enzyme shows extensive sequence homology and functional similarities in the active site of mercuric reductase and nicotinamide disulfide oxidoreductase; Pseudomonas aeruginosa [Fox 1983]
- 110000 Da (gel filtration); Escherichia coli [Rinderle 1983]
- 120000 Da (recombinant enzyme, gel filtration); Lysinibacillus sphaericus [Bafana 2017]
- 123000 Da (gel filtration); Pseudomonas aeruginosa [Fox 1982]
- 130000 Da (gel filtration); Acidithiobacillus ferrooxidans [Booth 1984]
- 142000 Da (gel filtration); Azotobacter chroococcum [Ghosh 1999]
- 190000 Da; Klebsiella pneumoniae [Zeroual 2003]
- 190000 Da (gel filtration); Serratia marcescens [Schneider 2005]
- 200000 Da (gel filtration); Yersinia enterolytica [Blaghen 1993]
- 50000 Da (2 * 50000, SDS-PAGE); Pseudomonas aeruginosa [Ledwidge 2010]
- 50400 Da (1 * 58000 + 1 * 50400, SDS-PAGE); Pseudomonas aeruginosa [Sahlman 1984]
- 54000 Da (1 * 54000 + 1 * 69000, SDS-PAGE); Azotobacter chroococcum [Ghosh 1999]
- 54000 Da (x * 54000 + x * 62000, SDS-PAGE); Acidithiobacillus ferrooxidans [Booth 1984]
- 56000 Da (1 * 56000 + 1 * 62000, SDS-PAGE); Pseudomonas aeruginosa [Fox 1982]
- 56000 Da (2 * 56000, SDS-PAGE); Escherichia coli [Rinderle 1983]
- 58000 Da (1 * 58000 + 1 * 50400, SDS-PAGE); Pseudomonas aeruginosa [Sahlman 1984]
- 58000 Da (gel filtration); Penicillium sp. [Tezuka 1990]
- 62000 Da (1 * 56000 + 1 * 62000, SDS-PAGE); Pseudomonas aeruginosa [Fox 1982]
- 62000 Da (3 * 62000); Klebsiella pneumoniae [Zeroual 2003]
- 62000 Da (x * 54000 + x * 62000, SDS-PAGE); Acidithiobacillus ferrooxidans [Booth 1984]
- 65000 Da (3 * 65000, SDS-PAGE); Serratia marcescens [Schneider 2005]
- 66200 x * 66200, recombinant His-tagged MerA, SDS-PAGE plasmid R100 [Zeyaullah 2010]
- 69000 Da (1 * 54000 + 1 * 69000, SDS-PAGE); Azotobacter chroococcum [Ghosh 1999]
- 69000 Da (x * 69000, SDS-PAGE); Bacillus sp. (in: Bacteria) [Rennex 1993]
- 70000 Da (3 * 70000, SDS-PAGE); Yersinia enterolytica [Blaghen 1993]

pH optimum:
- 6.7 (assay at); Metallosphaera sedula [Artz 2015]
- 7; Bacillus sp. (in: Bacteria) [Rennex 1993]
- 7 (soluble and immobilized mercuric reductase); Escherichia coli [Chang 1999]
- 7-7.5; Lysinibacillus sphaericus [Bafana 2017]
- 7-7.8; Serratia marcescens [Schneider 2005]
- 7.3; Yersinia enterolytica [Blaghen 1983]
- 7.3 (assay at); Serratia marcescens [Hong 2010]
- 7.4; Azotobacter chroococcum [Ghosh 1999]
- 7.4 (assay at); Hydrogenobaculum sp. Y04AAS1, Hydrogenivirga sp. 128-5-R1-1, Lysinibacillus sphaericus, uncultured prokaryote [Freedman 2012, Bafana 2015, Sayed 2014]
- 7.5; Acidithiobacillus ferrooxidans, Klebsiella pneumoniae [Booth 1984, Zeroual 2003]
- 7.5-8; Penicillium sp. [Tezuka 1990]
- 8; Pseudomonas putida, Pseudomonas sp. B50A [Zhang 2012, Giovanella 2016]

pH range:
- 5-9 (activity range, profile overview); Pseudomonas sp. B50A [Giovanella 2016]
- 5-9 (high activity within that range); Pseudomonas putida [Zhang 2012]
- 6-9 (activity range, profile overview, inactive at pH 5.0); Lysinibacillus sphaericus [Bafana 2017]
- 6.5-9 (pH 6.5: about 60% of maximal activity, pH 9.0: about 50% of maximal activity); Acidithiobacillus ferrooxidans [Booth 1984]

Temperature optimum:
- 25 °C (assay at); Serratia marcescens, Lysinibacillus sphaericus [Hong 2010, Bafana 2015]
- 25-50 °C (broad optimum); Lysinibacillus sphaericus [Bafana 2017]
- 28 °C (assay at); Pseudomonas putida [Zhang 2012]
- 34 °C; Penicillium sp. [Tezuka 1990]
- 37 °C; Serratia marcescens [Schneider 2005]
- 37 °C (assay at); uncultured prokaryote [Sayed 2014]
- 37-43 °C; Yersinia enterolytica [Blaghen 1983]
- 37-70 °C (assay at, enzyme activity at 70°C is about 1.6fold higher compared to activity at 37°C); Metallosphaera sedula [Artz 2015]
- 40 °C; Klebsiella pneumoniae [Zeroual 2003]
- 40-45 °C; Pseudomonas sp. B50A [Giovanella 2016]
- 45 °C; Azotobacter chroococcum, Pseudomonas sp., Halomonas sp., Pseudoalteromonas sp., Alcanivorax sp., Marinobacter sp. [Ghosh 1999, Vetriani 2005]
- 50 °C; Hydrogenobaculum sp. Y04AAS1 [Freedman 2012]
- 70 °C; Hydrogenivirga sp. 128-5-R1-1 [Freedman 2012]

Temperature range:
- 1-85 °C (activity range, profile overview); Pseudomonas sp. B50A [Giovanella 2016]
- 30-70 °C (activity range, very low activity below 40°C); Hydrogenobaculum sp. Y04AAS1 [Freedman 2012]
- 60-87 °C (activity range, very low activities below 40°C); Hydrogenivirga sp. 128-5-R1-1 [Freedman 2012]

pI:
- 5 (isoelectric focusing); Klebsiella pneumoniae [Zeroual 2003]
- 5.1 (isoelectric focusing); Serratia marcescens [Schneider 2005]

Thermal stability:
- the mercuric reductase is stable at high temperatures; uncultured prokaryote [Sayed 2014]
- 100 °C (15 min, complete inactivation); Yersinia enterolytica [Blaghen 1983]
- 25-50 °C (purified recombinant enzyme, completely stable at); Lysinibacillus sphaericus [Bafana 2017]
- 60 °C (10 min, 80% activity remaining); uncultured prokaryote [Sayed 2014]
- 60-70 °C (purified recombinant enzyme, slight loss of activity 60°C, loss of 90% activity at 70°C and above); Lysinibacillus sphaericus [Bafana 2017]
- 67 °C (Tm of enzyme MerA); Lysinibacillus sphaericus [Bafana 2017]
- 75 °C (10 min, 50% inactivation); uncultured prokaryote [Sayed 2014]
- 80 °C (15 min, 15% loss of activity); Yersinia enterolytica [Blaghen 1983]
- 80 °C (stable at); Acidithiobacillus ferrooxidans [Olson 1982]
- 97 °C (purified recombinant His-tagged enzyme, pH 6.7, 100 min, activity remaining); Metallosphaera sedula [Artz 2015]

Stability:
- immobilization of the enzyme appears to significantly enhance storage stability; Escherichia coli [Chang 1999]
- operational stability: after 1.5 h decline of activity up to 20%; Pseudomonas putida [Anspach 1994]
- stable to repeated freeze-thaw cycles; Acidithiobacillus ferrooxidans [Olson 1982]

Storage:
- 4°C, 50 mM potassium phosphate buffer, pH 7.2, 0.5 mM EDTA, 1% 2-mercaptoethanol, half-life of soluble enzyme is 3 weeks, immobilized enzyme shows large decline at the beginning and almost no further decrease of activity after 3 weeks; Pseudomonas putida [Anspach 1994]

Oxidation stability:
- activated enzyme appears to be stable under anaerobic conditions and eventually returns to the original level of activity in the presence of oxygen. The activated state seems to be stabilized by 1mM cysteine.; Pseudomonas aeruginosa [Sandstroem 1987]

Crystal structure:
- hanging-drop vapor-diffusion method; Bacillus sp. (in: Bacteria) [Moore 1989]
- purified recombinanat His-tagged enzyme Tn501 MerA, as NADP+/Hg2+ complex of mutant C136A/C141A, hanging drop vapor diffusion technique, mixing of 0.002 ml of 25 mg/ml protein solution with 0.0.02 ml of reservoir solution containing 0.1 M Tris, pH 9.4, 20 mM NADP+, 2.0 M (NH4)2SO4, equilibration against 0.5 ml of reservoir solution, X-ray diffraction structure determination and analysis at 1.6 A resolution, modeling; Pseudomonas aeruginosa [Lian 2014]
- purified recombinanat His-tagged enzyme, vapour diffusion hanging drop method, from 0.085 M Tris, pH 8.5, 15% v/v glycerol, 14% w/v PEG 400, 0.19 M LiSO4, and 20 mg/ml protein, 2 weeks, X-ray diffraction structure determination and analysis at 1.6 A resolution, molecular replacement using Tn501 MerA, PDB ID 1ZK7, as template, modeling; Metallosphaera sedula [Artz 2015]
- purified recombinant His-tagged enzyme, mixing of 10 mg/ml protein in 50 mM phosphate buffer, pH 7.2, with reservoir solution containing 5% v/v Tascimate, 0.1 M HEPES, pH 7.0, and 10% w/v PEG monomethyl ether 5000, X-ray diffraction structure determination and analysis at 3.48 A resolution; Lysinibacillus sphaericus [Bafana 2017]

Cloning:
- cloned and expressed constitutively in Escherichia coli; Acidithiobacillus ferrooxidans [Kusano 1990]
- expression in Escherichia coli; Bacillus sp. (in: Bacteria), Enterococcus faecalis [Rennex 1993, Keirsse-Haquin 2018]
- gene merA; Pseudomonas putida, Pseudomonas entomophila, Enterobacter sp. B50C, Enterobacter sp. A25B, Pseudomonas sp. B50A, Pseudomonas sp. B50B, Pseudomonas sp. B50D [Giovanella 2016]
- gene merA and mer operon, expression of MerA catalytic core and NmerA proteins in Escherichia coli strain XL-1 Blue; Serratia marcescens [Hong 2010]
- gene merA, DNA and amino acid sequence determination and analysis, phylogenetic analysis; Hydrogenobaculum sp. Y04AAS1, Hydrogenivirga sp. 128-5-R1-1 [Freedman 2012]
- gene merA, DNA and amino acid sequence determination and analysis, pylogenetic analysis and tree, recombinant expression in Escherichia coli strain BL21(DE3); Lysinibacillus sphaericus [Bafana 2015]
- gene merA, expression as wild-type and mutant N-terminally His6-tagged and maltose-binding protein fusion proteins with a 3C protease cleavage site in Escherichia coli strain TOP10 and C43; Shigella flexneri [Johs 2011]
- gene merA, genetic organization, DNA and amino acid sequence determination and analysis, sequence comparisons, and phylogenetic analysis and tree; Pseudomonas sp. SOK43, Pseudomonas sp. SOK44, Pseudomonas sp. SOK50, Pseudomonas sp. SOK52, Pseudomonas sp. SOK54, Pseudomonas sp. SOK59, Pseudomonas sp. SOK41, Pseudomonas sp. SOK33, Pseudomonas sp. SOK32, Sphingomonas sp. SOK19y, Sphingomonas sp. SOK19, Variovorax sp. SOK15, Sphingomonas sp. SOK5, Bacillus sp. SOK1b, Arthrobacter sp. 8D5s, Pseudomonas sp. SOK84, Pseudomonas sp. SOK80, Pseudomonas sp. SOK75, Pseudomonas sp. SOK73, Pseudomonas sp. SOK89, Pseudomonas sp. SOK85, Pseudomonas sp. SOK13, Pseudomonas sp. SOK70, Pseudomonas sp. SOK68, Pseudomonas sp. SOK65, Flavobacterium sp. SOK62 [Moller 2014]
- gene merA, mer operon located on Tn5041, DNA and amino acid sequence determination and analysis, chromosomal localization, real-time PCR enzyme expression analysis; Pseudomonas putida [Zhang 2012]
- gene merA, overexpression of C-terminally His-tagged enzyme in Escherichia coli strain BL21(DE3); Lysinibacillus sphaericus [Bafana 2017]
- gene merA, recombinant expression in Escherichia coli strain CM037 harbouring the Tn4378 transposon which contains a mer operon of Rm CH34; Cupriavidus metallidurans [Keirsse-Haquin 2018]
- gene merA, recombinant expression in transgenoc Nicotiana tabacum cv. Xanthium plants using gene transfer by Agrobacterium tumefaciens. Transgenic tobacco expressing merA volatilizes significantly more mercury than wild-type plants. Subcloning in Escherichia coli strains DH5alpha and BL21(DE3); Escherichia coli [Haque 2010]
- gene merA, the MerA protein is encoded by the mer operon on transposon Tn501, DNA and amino acid sequence determination and analysis, sequence comparisons and phylogenetic analysis; uncultured prokaryote [Sayed 2014]
- gene Msed_1241, phylogenetic analysis and tree, recombinant expression of codon-optimized His-tagged enzyme in Escherichia coli strain BL21(DE3); Metallosphaera sedula [Artz 2015]
- merA, DNA and amino acid sequence determination of genes from bacteria isolated from surface and sub-surface floodplain soil, phylogenetic analysis, overview; uncultured Gammaproteobacteria bacterium, Actinobacteria, uncultured beta proteobacterium [Oregaard 2007]
- plasmid transfer to mercury sensitive Escherichia coli strain DH5alpha, overexpression of gene merA as His-tagged protein in Escherichia coli BL21(DE3)Plys cells plasmid R100 [Zeyaullah 2010]
- recombinant expression in Escherichia coli strain BL21(DE3) pLysS; Pseudomonas aeruginosa [Hong 2014]
- subcloning and expression in strain TG2, bacterial two hybrid assays are performed in strain BTH101; Escherichia coli K-12 [Schue 2008]

Enzyme: EC 1.16.1.1: mercury(II) reductase.

References:
[Fox 1982] Fox, B.; Walsh, C.T. Mercuric reductase. Purification and characterization of a transposon-encoded flavoprotein containing an oxidation-reduction-active disulfide (1982), J. Biol. Chem., 257, 2498-2503.
[Rinderle 1983] Rinderle, S.J.; Booth, J.E.; Williams, J.W. Mercuric reductase from R-plasmid NR1: characterization and mechanistic study (1983), Biochemistry, 22, 869-876.
[Kusano 1990] Kusano, T.; Ji, G.; Inoue, C.; Silver, S. Constitutive synthesis of a transport function encoded by the Thiobacillus ferrooxidans merC gene cloned in Escherichia coli (1990), J. Bacteriol., 172, 2688-2692.
[Moore 1989] Moore, M.J.; Distefano, M.D.; Walsh, C.T.; Schiering, N.; Pai, E.F. Purification, crystallization, and preliminary x-ray diffraction studies of the flavoenzyme mercuric ion reductase from Bacillus sp. strain RC607 (1989), J. Biol. Chem., 264, 14386-14388.
[Tezuka 1990] Tezuka, T.; Someya, J. Purification and some properties of mercuric reductase from the organomercury-resistant Penicillium sp. MR-2 strain (1990), Agric. Biol. Chem., 54, 1551-1552.
[Olson 1982] Olson, G.J.; Porter, F.D.; Rubinstein, J.; Silver, S. Mercuric reductase enzyme from a mercury-volatilizing strain of Thiobacillus ferrooxidans (1982), J. Bacteriol., 151, 1230-1236.
[Sahlman 1984] Sahlman, L.; Lambeir, A.M.; Lindskog, S.; Dunford, H.B. The reaction between NADPH and mercuric reductase from Pseudomonas aeruginosa (1984), J. Biol. Chem., 259, 12403-12408.
[Sandstroem 1987] Sandstroem, A.; Lindskog, S. Activation of mercuric reductase by the substrate NADPH (1987), Eur. J. Biochem., 164, 243-249.
[Nakahara 1985] Nakahara, H.; Schottel, J.L.; Yamada, T.; Miyakawa, Y.; Asakawa, M.; Harville, J.; Silver, S. Mercuric reductase enzymes from Streptomyces species and group B Streptococcus (1985), J. Gen. Microbiol., 131, 1053-1059.
[Booth 1984] Booth, J.E.; Williams, J.W. The isolation of a mercuric ion-reducing flavoprotein from Thiobacillus ferrooxidans (1984), J. Gen. Microbiol., 130, 725-730.
[Blaghen 1983] Blaghen, M.; Lett, M.C.; Vidon, D.J.M. Mercuric reductase activity in a mercury-resistant strain of Yersinia enterolytica (1983), FEMS Microbiol. Lett., 19, 93-96.
[Fox 1983] Fox, B.S.; Walsh, C.T. Mercuric reductase: homology to glutathione reductase and lipoamide dehydrogenase. Iodoacetamide alkylation and sequence of the active site peptide (1983), Biochemistry, 22, 4082-4088.
[Inoue 1989] Inoue, C.; Sugawara, K.; Shiratori, T.; Kusano, T.; Kitagawa, Y. Nucleotide sequence of the Thiobacillus ferrooxidans chromosomal gene encoding mercuric reductase (1989), Gene, 84, 47-54.
[Rennex 1994] Rennex, D.; Pickett, M.; Bradley, M. In vivo and in vitro effects of mutagenesis of active site tyrosine residues of mercuric reductase (1994), FEBS Lett., 355, 220-222.
[Anspach 1994] Anspach, F.B.; Hueckel, M.; Brunke, M.; Schuette, H.; Deckwer, W.D. Immobilization of mercuric reductase from a Pseudomonas putida strain on different activated carriers (1994), Appl. Biochem. Biotechnol., 44, 135-150.
[Blaghen 1993] Blaghen, M.; Vidon, D.J.M.; El Kebbaj, M.S. Purification and properties of mercuric reductase from Yersinia enterocolitica 138A14 (1993), Can. J. Microbiol., 39, 193-200.
[Ghosh 1999] Ghosh, S.; Sadhukhan, P.C.; Chaudhuri, J.; Ghosh, D.K.; Mandal, A. Purification and properties of mercuric reductase from Azotobacter chroococcum (1999), J. Appl. Microbiol., 86, 7-12.
[Moore 1992] Moore, M.J.; Miller, S.M.; Walsh, C.T. C-Terminal cysteines of Tn501 mercuric ion reductase (1992), Biochemistry, 31, 1677-1685.
[Engst 1999] Engst, S.; Miller, S.M. Alternative Routes for Entry of HgX2 into the Active Site of Mercuric Ion Reductase Depend on the Nature of the X Ligands (1999), Biochemistry, 38, 3519-3529.
[Chang 1999] Chang, J.S.; Hwang, Y.P.; Fong, Y.M.; Lin, P.J. Detoxification of mercury by immobilized mercuric reductase (1999), J. Chem. Technol. Biotechnol., 74, 965-973.
[Rennex 1993] Rennex, D.; Cummings, R.T.; Pickett, M.; Walsh, C.T.; Bradley, M. Role of tyrosine residues in Hg(II) detoxification by mercuric reductase from Bacillus sp. strain RC607 (1993), Biochemistry, 32, 7475-7478.
[Zeroual 2003] Zeroual, Y.; Moutaouakkil, A.; Dzairi, F.Z.; Talbi, M.; Chung, P.U.; Lee, K.; Blaghen, M. Purification and characterization of cytosolic mercuric reductase from Klebsiella pneumoniae (2003), Ann. Microbiol., 53, 149-160.
[Vetriani 2005] Vetriani, C.; Chew, Y.S.; Miller, S.M.; Yagi, J.; Coombs, J.; Lutz, R.A.; Barkay, T. Mercury adaptation among bacteria from a deep-sea hydrothermal vent (2005), Appl. Environ. Microbiol., 71, 220-226.
[Ledwidge 2005] Ledwidge, R.; Patel, B.; Dong, A.; Fiedler, D.; Falkowski, M.; Zelikova, J.; Summers, A.O.; Pai, E.F.; Miller, S.M. NmerA, the metal binding domain of mercuric ion reductase, removes Hg2+ from proteins, delivers it to the catalytic core, and protects cells under glutathione-depleted conditions (2005), Biochemistry, 44, 11402-11416.
[Schneider 2005] Schneider, M.; Deckwer, W. Kinetics of mercury reduction by Serratia marcescens mercuric reductase expressed by Pseudomonas putida strains (2005), Eng. Life Sci., 5, 415-424.
[Schue 2008] Schue, M.; Glendinning, K.J.; Hobman, J.L.; Brown, N.L. Evidence for direct interactions between the mercuric ion transporter (MerT) and mercuric reductase (MerA) from the Tn501 mer operon (2008), Biometals, 21, 107-116.
[Oregaard 2007] Oregaard, G.; S?rensen, S.J. High diversity of bacterial mercuric reductase genes from surface and sub-surface floodplain soil (Oak Ridge, USA) (2007), ISME J., 1, 453-467.
[Park 2008] Park, S.; Ely, R.L. Candidate stress genes of Nitrosomonas europaea for monitoring inhibition of nitrification by heavy metals (2008), Appl. Environ. Microbiol., 74, 5475-5482.
[Radniecki 2009a] Radniecki, T.S.; Semprini, L.; Dolan, M.E. Expression of merA, amoA and hao in continuously cultured Nitrosomonas europaea cells exposed to zinc chloride additions (2009), Biotechnol. Bioeng., 102, 546-553.
[Radniecki 2009b] Radniecki, T.S.; Semprini, L.; Dolan, M.E. Expression of merA, trxA, amoA, and hao in continuously cultured Nitrosomonas europaea cells exposed to cadmium sulfate additions (2009), Biotechnol. Bioeng., 104, 1004-1011.
[Zeyaullah 2010] Zeyaullah, M.; Haque, S.; Nabi, G.; Nand, K.; Ali, A. Molecular cloning and expression of bacterial mercuric reductase gene (2010), Afr. J. Biotechnol., 9, 3714-3718.
[Hong 2010] Hong, B.; Nauss, R.; Harwood, I.M.; Miller, S.M. Direct measurement of mercury(II) removal from organomercurial lyase (MerB) by tryptophan fluorescence: NmerA domain of coevolved gamma-proteobacterial mercuric ion reductase (MerA) is more efficient than MerA catalytic core or glutathione (2010), Biochemistry, 49, 8187-8196.
[Ledwidge 2010] Ledwidge, R.; Hong, B.; Doetsch, V.; Miller, S.M. NmerA of Tn501 mercuric ion reductase: structural modulation of the pKa values of the metal binding cysteine thiols (2010), Biochemistry, 49, 8988-8998.
[Haque 2010] Haque, S.; Zeyaullah, M.; Nabi, G.; Srivastava, P.S.; Ali, A. Transgenic tobacco plant expressing environmental E. coli merA gene for enhanced volatilization of ionic mercury (2010), J. Microbiol. Biotechnol., 20, 917-924.
[Freedman 2012] Freedman, Z.; Zhu, C.; Barkay, T. Mercury resistance and mercuric reductase activities and expression among chemotrophic thermophilic Aquificae (2012), Appl. Environ. Microbiol., 78, 6568-6575.
[Zhang 2012] Zhang, W.; Chen, L.; Liu, D. Characterization of a marine-isolated mercury-resistant Pseudomonas putida strain SP1 and its potential application in marine mercury reduction (2012), Appl. Microbiol. Biotechnol., 93, 1305-1314.
[Bafana 2015] Bafana, A.; Chakrabarti, T.; Krishnamurthi, K. Mercuric reductase activity of multiple heavy metal-resistant Lysinibacillus sphaericus G1 (2015), J. Basic Microbiol., 55, 285-992.
[Sayed 2014] Sayed, A.; Ghazy, M.A.; Ferreira, A.J.; Setubal, J.C.; Chambergo, F.S.; Ouf, A.; Adel, M.; Dawe, A.S.; Archer, J.A.; Bajic, V.B.; Siam, R.; El-Dorry, H. A novel mercuric reductase from the unique deep brine environment of Atlantis II in the Red Sea (2014), J. Biol. Chem., 289, 1675-1687.
[Johs 2011] Johs, A.; Harwood, I.M.; Parks, J.M.; Nauss, R.E.; Smith, J.C.; Liang, L.; Miller, S.M. Structural characterization of intramolecular Hg2+ transfer between flexibly linked domains of mercuric ion reductase (2011), J. Mol. Biol., 413, 639-656.
[Lian 2014] Lian, P.; Guo, H.B.; Riccardi, D.; Dong, A.; Parks, J.M.; Xu, Q.; Pai, E.F.; Miller, S.M.; Wei, D.Q.; Smith, J.C.; Guo, H. X-ray structure of a Hg2+ complex of mercuric reductase (MerA) and quantum mechanical/molecular mechanical study of Hg2+ transfer between the C-terminal and buried catalytic site cysteine pairs (2014), Biochemistry, 53, 7211-7222 .
[Bafana 2017] Bafana, A.; Khan, F.; Suguna, K. Structural and functional characterization of mercuric reductase from Lysinibacillus sphaericus strain G1 (2017), Biometals, 30, 809-819 .
[Hong 2014] Hong, L.; Sharp, M.A.; Poblete, S.; Biehl, R.; Zamponi, M.; Szekely, N.; Appavou, M.S.; Winkler, R.G.; Nauss, R.E.; Johs, A.; Parks, J.M.; Yi, Z.; Cheng, X.; Liang, L.; Ohl, M.; Miller, S.M.; Richter, D.; Gompper, G.; Smith, J.C. Structure and dynamics of a compact state of a multidomain protein, the mercuric ion reductase (2014), Biophys. J., 107, 393-400 .
[Keirsse-Haquin 2018] Keirsse-Haquin, J.; Picaud, T.; Bordes, L.; de Gracia, A.G.; Desbois, A. Modulation of the flavin-protein interactions in NADH peroxidase and mercuric ion reductase a resonance Raman study (2018), Eur. Biophys. J., 47, 205-223 .
[Moller 2014] Moller, A.K.; Barkay, T.; Hansen, M.; Norman, A.; Hansen, L.; Soslas, S.; rensen, S.; Boyd, E.; Kroer, N. Mercuric reductase genes (merA) and mercury resistance plasmids in high arctic snow, freshwater and sea-ice brine (2014), FEMS Microbiol. Ecol., 87, 52-63 .
[Artz 2015] Artz, J.H.; White, S.N.; Zadvornyy, O.A.; Fugate, C.J.; Hicks, D.; Gauss, G.H.; Posewitz, M.C.; Boyd, E.S.; Peters, J.W. Biochemical and structural properties of a thermostable mercuric ion reductase from Metallosphaera sedula (2015), Front. Bioeng. Biotechnol., 3, 97 .
[Giovanella 2016] Giovanella, P.; Cabral, L.; Bento, F.M.; Gianello, C.; Camargo, F.A. Mercury (II) removal by resistant bacterial isolates and mercuric (II) reductase activity in a new strain of Pseudomonas sp. B50A (2016), New Biotechnol., 33, 216-223 .